Organism: Arabidopsis thaliana
Source: AraCyc 15.0

Steps:
1. ATP + UTP + L-glutamine + H2O => 2 H+ + ADP + phosphate + CTP + L-glutamate (EC 6.3.4.2)
   enzyme: CTP synthase, encoded by AT2G34890.1, AT4G20320.1, AT1G30820.1, AT3G12670.1, AT4G02120.2; evidence: computational
2. 2 H2O + CTP => 2 H+ + 2 phosphate + CMP (EC 3.6.1.5)
   no enzyme is linked to this step in the database
3. 2 H2O + UTP => 2 H+ + 2 phosphate + UMP (EC 3.6.1.5)
   no enzyme is linked to this step in the database

Genes (12): AT2G34890, AT4G20320, AT1G30820, emb2742, AT4G02120, APY1, APY2, AT2G02970, AT1G14250, AT4G19180, AT1G14230, AT1G14240

This is the pathway UTP and CTP dephosphorylation II

Identifier: PWY-7177
Synonyms: pyrimidine nucleotides dephosphorylation
Pathway class: UTP and CTP Dephosphorylation
Linked pathways: UTP -> superpathway of pyrimidine ribonucleotides de novo biosynthesis
Key reactions: RXN-12200; RXN-12199
Evidence: experimental
References: PMID 9204706

Summary:
The key enzyme of this pathway is apyrase (EC 3.6.1.5, apyrase). Apyrases are active against both di- and triphosphate nucleotides (NDPs and NTPs) and hydrolyze NTPs to nucleotide monophosphates (NMPs) in two distinct successive phosphate-releasing steps, with NDPs as intermediates. They are widely distributed in eukaryotic cells from yeast [PMID 10409709] to mammals [PMID 9556635], but similar enzymes have also been reported in bacteria [PMID 15576788]. They differ from ATPases, which specifically hydrolyze ATP, by hydrolyzing both ATP and ADP (although the relative rates of ATP and ADP hydrolysis differ depending on the species) [PMID 8611638]. Apyrases can be divided into ecto-apyrases, in which the catalytic domain is outside the cell [PMID 7721538], and endo-apyrases, with the catalytic site inside the cell [PMID 8611638]. Ecto-apyrases participate in neurotransmission, blood platelet aggregation, and pressure regulation. Endo-apyrases are involved in protein glycosylation and sugar level control and in regulation of membrane integrity. 

Apyrases are well studied in lower [PMID 8703025, 10409709, 12686557] and higher eukaryotes [PMID 9364474, 11985621, 15122917, 16752921], and less so in plants [PMID 8579614, 17434987]. They appear to be absent from bacteria and archaea.

Apyrases are involved in many functions, and the pathway may be utilized in different capacities depending on specific cases. One case that has been studied involves protein and lipid glycosylation within the Golgi apparatus. NDP-sugars are synthesized in the cytosol and translocated into the Golgi lumen via specific membrane carriers. After transfer of sugar residues to proteins and lipids by galactosyltransferases, the resulting NDPs is likely hydrolyzed by the apyrases to NMPs. In this way, the NDPs, which are highly inhibitory to galactosyltransferases, do not accumulate in the lumen of the Golgi apparatus. The NMPs then exit the Golgi lumen by exchange with new cytosolic NDP-sugars via an anti-porter [PMID 9204706, 10409709].
